L-methionine degradation III

Source: MetaCyc pathway diagram

Identifier: PWY-5082

Processes:
1. met + keto-phenylpyruvate => phe + 4-(methylsulfanyl)-2-oxobutanoate
   catalysed by: aromatic amino acid aminotransferase II; aromatic amino acid aminotransferase I
2. H+ + 4-(methylsulfanyl)-2-oxobutanoate => CO2 + 3-methylthiopropanal
   catalysed by: 2-oxo acid decarboxylase
3. NADH + H+ + 3-methylthiopropanal => methionol + NAD+
   catalysed by: alcohol dehydrogenase V; alcohol dehydrogenase II; alcohol dehydrogenase I; S-hydroxymethyl-glutathione dehydrogenase/S-nitrosoglutathione dehydrogenase; alcohol dehydrogenase III
